Ortholog: gelsolin
KEGG ortholog K05768
Symbol: GSN

## Pathways
* Fc gamma R-mediated phagocytosis (map04666)
* Regulation of actin cytoskeleton (map04810)
* Viral carcinogenesis (map05203)

## Diseases
* Amyloidosis, Finnish type (H02322)

## Functional classification
* KEGG Orthology (KO) > Brite Hierarchies > Protein families: signaling and cellular processes > Cytoskeleton proteins
* KEGG Orthology (KO) > Brite Hierarchies > Protein families: signaling and cellular processes > Exosome
* Cytoskeleton proteins > Eukaryotic cytoskeleton proteins > Actin filaments / Microfilaments > Actin-binding proteins > Gelsolin / villin
* Exosome > Exosomal proteins > Exosomal proteins of haemopoietic cells  (B-cell, T-cell, DC-cell, reticulocyte, and mast cell)

## Genes in model organisms
* Homo sapiens (human): GSN, SCIN
* Mus musculus (house mouse): Scin, Gsn
* Drosophila melanogaster (fruit fly): Gel
* Caenorhabditis elegans (nematode): gsnl-1
* Arabidopsis thaliana (thale cress): VLN5
* Rattus norvegicus (rat): Gsn, Scin
* Danio rerio (zebrafish): gsna, scinla, gsnb, scinlb, scin

## References
* Kwiatkowski DJ et al. Plasma and cytoplasmic gelsolins are encoded by a single gene and contain a duplicated actin-binding domain. Nature 323:455-8 (1986) PMID:3020431
* Stella MC et al. Identification of secreted and cytosolic gelsolin in Drosophila. J Cell Biol 125:607-16 (1994) PMID:8175883
